MNXR123633: 3-demethylubiquinol-6 3-O-methyltransferase

Reaction: S-adenosyl-L-homocysteine (MNXM1102167) + H(+) (MNXM1) + ubiquinol-6 (MNXM5319) = S-adenosyl-L-methionine (MNXM1363767) + 3-demethylubiquinol-6 (MNXM740444)
Mass and charge balanced.
Compounds:
- S-adenosyl-L-homocysteine (MNXM1102167; chebi:57856), C14H20N6O5S, charge 0, SMILES NC1=NC=NC2=C1N=CN2[C@@H]1O[C@H](CSCC[C@H]([NH3+])C(=O)[O-])[C@@H](O)[C@H]1O
- H(+) (MNXM1; mnx:PROTON), H, charge 1, SMILES [H+]
- ubiquinol-6 (MNXM5319; chebi:52970), C39H60O4, charge 0, SMILES COC1=C(O)C(C)=C(C/C=C(\C)CC/C=C(\C)CC/C=C(\C)CC/C=C(\C)CC/C=C(\C)CCC=C(C)C)C(O)=C1OC
- S-adenosyl-L-methionine (MNXM1363767; chebi:59789), C15H23N6O5S, charge 1, SMILES C[S+](CC[C@H]([NH3+])C(=O)[O-])C[C@H]1O[C@@H](N2C=NC3=C2N=CN=C3N)[C@H](O)[C@@H]1O
- 3-demethylubiquinol-6 (MNXM740444; chebi:64253), C38H58O4, charge 0, SMILES COC1=C(O)C(C/C=C(\C)CC/C=C(\C)CC/C=C(\C)CC/C=C(\C)CC/C=C(\C)CCC=C(C)C)=C(C)C(O)=C1O
EC numbers: 2.1.1.64 (3-demethylubiquinol 3-O-methyltransferase)

The same reaction in each source database:
- MetaCyc RXN3O-102 (3-demethylubiquinol-6 3-O-methyltransferase): S-adenosyl-L-methionine + 3-demethylubiquinol-6 => H+ + ubiquinol-6 + S-adenosyl-L-homocysteine
- Rhea 44400: 3-demethylubiquinol-6 + S-adenosyl-L-methionine = ubiquinol-6 + S-adenosyl-L-homocysteine + H(+)
- ModelSEED rxn26731 (3-demethylubiquinol-6 3-O-methyltransferase; RXN3O-102.c): S-Adenosyl-L-methionine + 2-hexaprenyl-3-methyl-5-hydroxy-6-methoxy-1,4-benzoquinol = S-Adenosyl-homocysteine + H+ + Ubiquinol-6
- ModelSEED rxn26732 (3-demethylubiquinol-6 3-O-methyltransferase; RXN3O-102.m): S-Adenosyl-L-methionine + 2-hexaprenyl-3-methyl-5-hydroxy-6-methoxy-1,4-benzoquinol = S-Adenosyl-homocysteine + H+ + Ubiquinol-6
